Pathway: XMP biosynthesis via de novo pathway
Organism: Mycobacterium leprae (strain TN)

Class: Purine metabolism

Sub-pathway: XMP from IMP
Step 1 of 1: Inosine-5'-monophosphate dehydrogenase, gene guaB (ML0387), UniProt Q49729, EC 1.1.1.205
  IMP + NAD(+) + H2O = XMP + NADH + H(+) [RHEA:11708]
  Cofactors: K(+)
  Regulation: Mycophenolic acid (MPA) is a non-competitive inhibitor that prevents formation of the closed enzyme conformation by binding to the same site as the amobile flap. In contrast, mizoribine monophosphate (MZP) is a competitive inhibitor that induces the closed conformation. MPA is a potent inhibitor of mammalian IMPDHs but a poor inhibitor of the bacterial enzymes. MZP is a more potent inhibitor of bacterial IMPDH.
  Evidence for the pathway: by sequence model
